Research Progress of Bufalin in the Treatment of Hepatocellular Carcinoma
The Research Progress of Bufalin in the Treatment of Hepatocellular Carcinoma. Han-yu Jiang, et al. Onco Targets Ther. 2022;15:291-298. PMC8957335, F2

Regulation and control of bufalin on invasive and metastatic molecules of HCC cells via the Hedgehog signaling pathway.

Text mining of the figure suggests these Homo sapiens genes: SMO, SUFU, GLI1, GLI2, GLI3, CDH1, CTNNB1
